Urea degradation in Corynebacterium urealyticum (strain ATCC 43042 / DSM 7109)

Class: Nitrogen metabolism

Sub-pathway: CO(2) and NH(3) from urea (urease route)
Step 1 of 1: Urease subunit gamma, gene ureA (cu1771), UniProt B1VHT0, EC 3.5.1.5
  urea + 2 H2O + H(+) = hydrogencarbonate + 2 NH4(+) [RHEA:20557]
  Location: Cytoplasm
  Evidence for the pathway: by sequence model
Step 1 of 1: Urease subunit alpha, gene ureC (cu1773), UniProt B1VHT2, EC 3.5.1.5
  urea + 2 H2O + H(+) = hydrogencarbonate + 2 NH4(+) [RHEA:20557]
  Cofactors: Ni cation
  Location: Cytoplasm
  Evidence for the pathway: by sequence model
